Organism: Bacillus subtilis (strain 168)

Member: 1-acyl-sn-glycerol-3-phosphate acyltransferase, gene plsC (BSU09540), UniProt O07584, EC 2.3.1.n4
  a fatty acyl-[ACP] + a 1-acyl-sn-glycero-3-phosphate = a 1,2-diacyl-sn-glycero-3-phosphate + holo-[ACP] [RHEA:42296]
  Location: Cell membrane
Member: Phosphate acyltransferase, gene plsX (BSU15890), UniProt P71018, EC 2.3.1.274
  a fatty acyl-[ACP] + phosphate = an acyl phosphate + holo-[ACP] [RHEA:42292]
  Location: Cytoplasm
  Function: Catalyzes the reversible formation of acyl-phosphate (acyl-PO(4)) from acyl-[acyl-carrier-protein] (acyl-ACP). This enzyme utilizes acyl-ACP as fatty acyl donor, but not acyl-CoA.
  Evidence for the pathway: by sequence model
Member: Glycerol-3-phosphate acyltransferase, gene plsY (BSU18070), UniProt Q45064, EC 2.3.1.275
  an acyl phosphate + sn-glycerol 3-phosphate = a 1-acyl-sn-glycero-3-phosphate + phosphate [RHEA:34075]
  Regulation: Inhibited by acyl-CoA.
  Location: Cell membrane; Multi-pass membrane protein
  Function: Catalyzes the transfer of an acyl group from acyl-phosphate (acyl-PO(4)) to glycerol-3-phosphate (G3P) to form lysophosphatidic acid (LPA). This enzyme utilizes acyl-phosphate as fatty acyl donor, but not acyl-CoA or acyl-ACP.

Pathway: phospholipid metabolism (lipid metabolism) in Bacillus subtilis (strain 168).
